A pathway curated in 515 organisms.

Sub-pathway: 7,8-dihydroneopterin triphosphate from GTP
Step 1 of 1:
- GTP cyclohydrolase 1 (EC 3.5.4.16), 366 proteins: GTP + H2O = 7,8-dihydroneopterin 3'-triphosphate + formate + H(+)
- GTP cyclohydrolase FolE2 (EC 3.5.4.16), 161 proteins: GTP + H2O = 7,8-dihydroneopterin 3'-triphosphate + formate + H(+)
- GTP cyclohydrolase FolE2 1 (EC 3.5.4.16), 6 proteins: GTP + H2O = 7,8-dihydroneopterin 3'-triphosphate + formate + H(+)
- GTP cyclohydrolase FolE2 2 (EC 3.5.4.16), 6 proteins: GTP + H2O = 7,8-dihydroneopterin 3'-triphosphate + formate + H(+)
- GTP cyclohydrolase 1 1 (EC 3.5.4.16), 4 proteins: GTP + H2O = 7,8-dihydroneopterin 3'-triphosphate + formate + H(+)
- GTP cyclohydrolase 1 2 (EC 3.5.4.16), 4 proteins: GTP + H2O = 7,8-dihydroneopterin 3'-triphosphate + formate + H(+)
- Bifunctional protein FolKE (EC 2.7.6.3, 3.5.4.16), 2 proteins: 6-hydroxymethyl-7,8-dihydropterin + ATP = (7,8-dihydropterin-6-yl)methyl diphosphate + AMP + H(+); GTP + H2O = 7,8-dihydroneopterin 3'-triphosphate + formate + H(+)
- NIF3-like metal-binding protein (EC 3.5.4.16), 1 protein: GTP + H2O = 7,8-dihydroneopterin 3'-triphosphate + formate + H(+)

Pathway: 7,8-dihydroneopterin triphosphate biosynthesis (cofactor biosynthesis).
